MNXR181182: alcohol dehydrogenase [NAD(P)+]

Reaction: (1S,5R)-carveol + NADP(+) = (S)-(-)-citronellal + NADPH
Not balanced or not checked.
EC numbers: 1.1.1.71 (alcohol dehydrogenase [NAD(P)(+)])

The same reaction in each source database:
- ModelSEED rxn35846 (alcohol dehydrogenase [NAD(P)+]; ALCOHOL-DEHYDROGENASE-NADP+-RXN.c.metaexp.CPD-10051_CPD-7986_NADP_NADPH; alcohol dehydrogenase [NAD(P)]; alcohol:NAD(P)+ oxidoreductase; aldehyde reductase (NADPH/NADH); retinal reductase): NADP + 3 H+ + (-)-trans-Carveol = NADPH + (S)-(-)-Citronellal
